Published model iMA945: Cofactor and Prosthetic Group Metabolism
Organism: an organism that the file does not name
1 reaction.
The model file names no subsystems; reactions are grouped by the subsystem or pathway that their identifiers have in BiGG, VMH, KEGG or MetaCyc, so a group may be only a fragment of its pathway.

reaction | equation | compartment | EC | gene rule | PMID
THIORDXi: hydrogen peroxide reductase (thioredoxin) | h2o2 + trdrd => 2 h2o + trdox | cytoplasm | 1.11.1.15, 1.11.1.16 | - | -